Signaling mediated by p38-alpha and p38-beta

Organism: Homo sapiens
Source: NCI-Nature Pathway Interaction Database p38alphabetadownstreampathway

Steps (the source gives no order; links and order are inferred where one step's product is used by another):

Step 1.
ATF2 -> ATF2 {active, O-phospho-L-threonine at 69, O-phospho-L-threonine at 71}
Catalyst: p38alpha-beta-active (MAPK14) {active}
Where:
  p38alpha-beta-active (MAPK14) {active} = any of p38 alpha (MAPK14) {active, O-phospho-L-threonine at 180, O4'-phospho-L-tyrosine at 182}, p38 beta (MAPK11) {active, O-phospho-L-threonine at 180, O4'-phospho-L-tyrosine at 182}
PMID: 7535770, 7839144, 7737130
Leads to: step 2

Step 2. Complex assembly
ATF2 {active, O-phospho-L-threonine at 69, O-phospho-L-threonine at 71} + c-Jun {active, O-phospho-L-serine at 63, O-phospho-L-serine at 73} [nucleus] -> ATF2/c-Jun {active} [nucleus]
Where:
  ATF2/c-Jun {active} = complex of c-Jun {O-phospho-L-serine at 63, O-phospho-L-serine at 73}, ATF2 {O-phospho-L-threonine at 69, O-phospho-L-threonine at 71}
PMID: 7737130
Leads to: step 3

Step 3. Gene expression
Product: c-Jun
Compartment: nucleus
Activated by: ATF2/c-Jun {active}
PMID: 7737130

Step 4.
PRAK (MAPKAPK5) -> PRAK (MAPKAPK5) {active, O-phospho-L-threonine at 182}
Catalyst: p38alpha-beta-active (MAPK14) {active}
PMID: 9628874
Leads to: step 5

Step 5.
Hsp27 (HSPB1) -> Hsp27 (HSPB1) {active, O-phospho-L-serine at 15, O-phospho-L-serine at 78, O-phospho-L-serine at 82}
Catalyst: PRAK (MAPKAPK5) {active, O-phospho-L-threonine at 182}
PMID: 9628874

Step 6. Complex assembly
p38alpha-beta-active (MAPK14) {active} + CK2 -> p38alpha-beta/CK2 {active}
Where:
  CK2 = any of (alpha)2 (beta)2CK2, (alpha) (alpha prime) (beta)2 CK2, (alpha prime)2 (beta)2 CK2
  p38alpha-beta/CK2 {active} = complex of p38alpha-beta-active (MAPK14) {active}, CK2 {active}
  CK2 {active} = any of (alpha)2 (beta)2CK2, (alpha) (alpha prime) (beta)2 CK2, (alpha prime)2 (beta)2 CK2
PMID: 10747897
Leads to: step 7

Step 7.
p53 (TP53) -> p53 (TP53) {active, O-phospho-L-serine at 392}
Catalyst: p38alpha-beta/CK2 {active}
PMID: 10747897

Step 8.
GDI1 -> GDI1 {active, O-phospho-L-serine at 121}
Catalyst: p38alpha-beta-active (MAPK14) {active}
PMID: 11239470
Leads to: step 9

Step 9. Complex assembly
GDI1 {active, O-phospho-L-serine at 121} + RAB5/GDP {inactive} [endosome] -> RAB5/GDP/GDI1 {inactive} [cytoplasm]
Where:
  RAB5/GDP {inactive} = complex of GDP, RAB5 (RAB5A)
  RAB5/GDP/GDI1 {inactive} = complex of GDI1 {O-phospho-L-serine at 121}, GDP, RAB5 (RAB5A)
PMID: 11239470

Step 10. Complex assembly
p38alpha-beta-active (MAPK14) {active} + MNK1 (MKNK1) -> p38alpha-beta/MNK1 {active}
Where:
  p38alpha-beta/MNK1 {active} = complex of p38alpha-beta-active (MAPK14) {active}, MNK1 (MKNK1) {O-phospho-L-threonine at 250, O-phospho-L-threonine at 255}
PMID: 9155017, 9155018
Leads to: step 11, step 12

Step 11.
cPLA2-alpha (PLA2G4A) -> cPLA2-alpha (PLA2G4A) {active, O-phospho-L-serine at 505, O-phospho-L-serine at 727}
Catalyst: p38alpha-beta/MNK1 {active}
PMID: 10978317, 9468497, 8910365

Step 12.
eIF4E -> eIF4E {active, O-phospho-L-serine at 209}
Catalyst: p38alpha-beta/MNK1 {active}
PMID: 9155017

Step 13. Complex assembly
p38alpha-beta-active (MAPK14) {active} + MAPKAPK3 -> p38alpha-beta/MAPKAPK3 {active}
Where:
  p38alpha-beta/MAPKAPK3 {active} = complex of p38alpha-beta-active (MAPK14) {active}, MAPKAPK3 {O-phospho-L-threonine at 201, O-phospho-L-serine at 251, O-phospho-L-threonine at 313, O-phospho-L-threonine at 317}
PMID: 8626550
Leads to: step 14

Step 14. Complex assembly
Inputs: p38alpha-beta/MAPKAPK3 {active}

Step 15.
MSK1-2 -> MSK1-2 {active}
Catalyst: p38alpha-beta-active (MAPK14) {active}
Where:
  MSK1-2 = any of MSK2 (RPS6KA4), MSK1 (RPS6KA5)
  MSK1-2 {active} = any of MSK2 (RPS6KA4), MSK1 (RPS6KA5)
PMID: 9687510, 9873047, 9792677
Leads to: step 16, step 17, step 18

Step 16.
ATF1 -> ATF1 {active, O-phospho-L-serine at 63}
Catalyst: MSK1-2 {active}
PMID: 9687510, 11909979

Step 17.
4E-BP1 (EIF4EBP1) -> 4E-BP1 (EIF4EBP1) {active, O-phospho-L-threonine at 37, O-phospho-L-threonine at 46, O-phospho-L-serine at 65, O-phospho-L-threonine at 70}
Catalyst: MSK1-2 {active}
PMID: 11777913

Step 18.
CREB1 -> CREB1 {active, O-phospho-L-serine at 133}
Compartment: nucleus
Catalyst: MSK1-2 {active}
PMID: 9687510, 11909979, 9792677

Step 19. Complex assembly
MAPKAPK2 + p38alpha-beta-active (MAPK14) {active} -> p38alpha-beta/MAPKAPK2 {active}
Where:
  p38alpha-beta/MAPKAPK2 {active} = complex of p38alpha-beta-active (MAPK14) {active}, MAPKAPK2 {O-phospho-L-threonine at 25, O-phospho-L-threonine at 222, O-phospho-L-serine at 272, O-phospho-L-threonine at 334, O-phospho-L-threonine at 338}
PMID: 7923354, 7923353, 7750577, 10581204
Leads to: step 20

Step 20. Complex assembly
Inputs: p38alpha-beta/MAPKAPK2 {active}

Step 21.
ATF6 -> ATF6 {active, phosphorylated residue}
Catalyst: p38alpha-beta-active (MAPK14) {active}
PMID: 9685422

Step 22.
MEF2C -> MEF2C {active, O-phospho-L-serine at 287, O-phospho-L-threonine at 293, O-phospho-L-threonine at 300}
Compartment: nucleus
Catalyst: p38alpha-beta-active (MAPK14) {active}
PMID: 9069290, 9858528

Step 23.
MITF -> MITF {active, O-phospho-L-serine at 414}
Catalyst: p38alpha-beta-active (MAPK14) {active}
PMID: 11792706

Step 24.
CEBPB -> CEBPB {active, phosphorylated residue}
Catalyst: p38alpha-beta-active (MAPK14) {active}
PMID: 9822687

Step 25. Gene expression
Product: NOS2
Activated by: p38alpha-beta-active (MAPK14) {active}
PMID: 9647257

Step 26.
PGC1 (PPARGC1A) -> PGC1 (PPARGC1A) {active, O-phospho-L-threonine at 263, O-phospho-L-serine at 266, O-phospho-L-threonine at 299}
Catalyst: p38alpha-beta-active (MAPK14) {active}
PMID: 11741533

Step 27.
SAP1 (ELK4) -> SAP1 (ELK4) {active, O-phospho-L-serine at 381, O-phospho-L-serine at 387}
Catalyst: p38alpha-beta-active (MAPK14) {active}
PMID: 9130707

Step 28.
KRT19 -> KRT19 {active, O4'-phospho-L-tyrosine}
Catalyst: p38alpha-beta-active (MAPK14) {active}
PMID: 10362538

Step 29. Complex assembly
p38alpha-beta-active (MAPK14) {active} + HBP1 -> p38alpha-beta/HBP1 {active}
Where:
  p38alpha-beta/HBP1 {active} = complex of p38alpha-beta-active (MAPK14) {active}, HBP1 {O-phospho-L-serine at 402}
PMID: 14612426

Step 30.
MEF2A -> MEF2A {active, O-phospho-L-threonine at 312, O-phospho-L-threonine at 319}
Catalyst: p38alpha-beta-active (MAPK14) {active}
PMID: 9858528

Step 31.
CHOP (DDIT3) -> CHOP (DDIT3) {active, O-phospho-L-serine at 78, O-phospho-L-serine at 81}
Catalyst: p38alpha-beta-active (MAPK14) {active}
PMID: 8650547

Step 32.
p53 (TP53) -> p53 (TP53) {active, O-phospho-L-serine at 392}
Catalyst: p38alpha-beta-active (MAPK14) {active}
PMID: 10212189

Step 33.
USF1 -> USF1 {active, O-phospho-L-threonine at 153}
Catalyst: p38alpha-beta-active (MAPK14) {active}
PMID: 11532965

Step 34. Gene expression
Product: COX-2 (PTGS2)
Activated by: p38alpha-beta-active (MAPK14) {active}
PMID: 9582321

Step 35.
KRT8 -> KRT8 {active, O4'-phospho-L-tyrosine}
Catalyst: p38alpha-beta-active (MAPK14) {active}
PMID: 10362538

Step 36.
ER alpha (ESR1) -> ER alpha (ESR1) {active, O-phospho-L-threonine at 311}
Compartment: nucleus
Catalyst: p38alpha-beta-active (MAPK14) {active}
PMID: 12138194

Step 37.
NHE1 (SLC9A1) -> NHE1 (SLC9A1) {active, O-phospho-L-threonine at 718, O-phospho-L-serine at 723, O-phospho-L-serine at 726, O-phospho-L-serine at 729}
Catalyst: p38alpha-beta-active (MAPK14) {active}
PMID: 9776729, 11604491

Members (35): ATF1, ATF2, ATF6, CEBPB, CREB1, DDIT3, EIF4E, EIF4EBP1, ELK4, ESR1, GDI1, HBP1, HSPB1, JUN, KRT19, KRT8, MAPK11, MAPK14, MAPKAPK2, MAPKAPK3, MAPKAPK5, MEF2A, MEF2C, MITF, MKNK1, NOS2, PLA2G4A, PPARGC1A, PTGS2, RAB5A, RPS6KA4, RPS6KA5, SLC9A1, TP53, USF1